Pathway: fatty acid metabolism
Organism: Mycobacterium avium

Class: Lipid metabolism

Member: Medium-chain acyl-CoA ligase Mig, gene mig, UniProt O33855, EC 6.2.1.2
  a medium-chain fatty acid + ATP + CoA => a medium-chain fatty acyl-CoA + AMP + diphosphate [RHEA:48340] PMID:11690636, PMID:19477415
  hexanoate + ATP + CoA => hexanoyl-CoA + AMP + diphosphate [RHEA:43740] PMID:11690636
  heptanoate + ATP + CoA => heptanoyl-CoA + AMP + diphosphate [RHEA:44088] PMID:11690636
  octanoate + ATP + CoA => octanoyl-CoA + AMP + diphosphate [RHEA:33631] PMID:11690636, PMID:19477415
  decanoate + ATP + CoA => decanoyl-CoA + AMP + diphosphate [RHEA:33627] PMID:11690636
  dodecanoate + ATP + CoA => dodecanoyl-CoA + AMP + diphosphate [RHEA:33623] PMID:11690636, PMID:19477415
  tetradecanoate + ATP + CoA => tetradecanoyl-CoA + AMP + diphosphate [RHEA:33619] PMID:11690636, PMID:19477415
  (9Z)-octadecenoate + ATP + CoA => (9Z)-octadecenoyl-CoA + AMP + diphosphate [RHEA:33607] PMID:11690636
  (9Z,12Z,15Z)-octadecatrienoate + ATP + CoA => (9Z,12Z,15Z)-octadecatrienoyl-CoA + AMP + diphosphate [RHEA:44936] PMID:11690636
  (5Z,8Z,11Z,14Z)-eicosatetraenoate + ATP + CoA => (5Z,8Z,11Z,14Z)-eicosatetraenoyl-CoA + AMP + diphosphate [RHEA:19713] PMID:11690636
  Regulation: Inhibited by 2-hydroxydodecanoic acid, a typical inhibitor of medium-chain acyl-CoA synthetases.
  Location: Secreted, cell wall
  Evidence for the pathway: experimental (PMID:11690636)
